Benzoate degradation in Ligilactobacillus salivarius DSM 20555 = ATCC 11741
Subsystem of Koduru2022 - Lactobacillus salivarius ATCC 11741 (BioModels MODEL2210190008), a genome-scale metabolic model of Ligilactobacillus salivarius DSM 20555 = ATCC 11741. It holds 3 reactions and 2 genes.

1. 4-carboxymuconolactone decarboxylase (CMLDC), EC 4.1.1.44
   2-Carboxy-2,5-dihydro-5-oxofuran-2-acetate → 5-Oxo-4,5-dihydrofuran-2-acetate + CO2 + H+  (cytoplasm)
   Genes: COBRAProtein8

2. 3-carboxy-cis,cis-muconate cycloisomerase (MUCCY-kt), EC 5.5.1.2
   3-Carboxy-cis,cis-muconate + H+ ⇌ 4-Carboxymuconolactone  (cytoplasm)
   Genes: COBRAProtein43

3. 4-carboxymuconolactone decarboxylase (4CMLCL-kt), EC 4.1.1.44
   4-Carboxymuconolactone + H+ → 5-Oxo-4,5-dihydrofuran-2-acetate + CO2  (cytoplasm)
   Genes: COBRAProtein8

Genes: COBRAProtein8, COBRAProtein43